MNXR155006: Production of 3-Hydroxyoctadecadienoylcarnitine

Reaction: (R)-carnitine (MNXM1105737) + 3-Hydroxyoctadecadienoyl Coenzyme A (MNXM744438) = CoA (MNXM727276) + 3-Hydroxyoctadecadienoylcarnitine (MNXM744439)
Mass and charge balanced.

The same reaction in each source database:
- BiGG C182OHc (Production of 3-Hydroxyoctadecadienoylcarnitine): Coenzyme A + 3-Hydroxyoctadecadienoylcarnitine = L-Carnitine + 3-Hydroxyoctadecadienoyl Coenzyme A
